Pathway figure: Proteasome Inhibitors and Their Pharmacokinetics, Pharmacodynamics, and Metabolism
Paper: Proteasome Inhibitors and Their Pharmacokinetics, Pharmacodynamics, and Metabolism. Jinhai Wang, et al. Int J Mol Sci. 2021 Nov;22(21):11595. PMC8583966, S4
Possible Homo sapiens genes, matched automatically to the figure's text: SLCO6A1, GSTK1, GSTA1, GSTA2, GSTA3, GSTA4, GSTA5, GSTM1, GSTM2, GSTM3, GSTM4, GSTM5, GSTO1, GSTO2, GSTP1, GSTT1, GSTT2, GSTZ1, GSTT2B, CYP3A4, EPHX1, OMA1, IP6K1, IP6K2

Caption: Metabolic pathway of oprozomib by mEH, peptidases, and CYPs.
